RH (cpd11855) in ModelSEED biochemistry

formula R, charge 0, mass 2.0; SMILES *

Synonyms: A(H); Alkane; CblC; CblD; Corrinoid-Adenosyltransferases; Glycerolipids; H group; H residue

KEGG C01371; MetaCyc CblC, CblD, Corrinoid-Adenosyltransferases; ChEBI 132368, 142491, 64428

Formed in:
- RHg+ <=> Hg2+ + RH (rxn06405, EC 4.99.1.2)
- Phenol + Alkylphosphonate <=> Phenylphosphate + RH (rxn06946, EC 2.7.1.-, 2.7.9.-)
- Long-chain aldehyde <=> CO + RH (rxn16308, EC 4.1.99.5)
- Phenol + C06235 <=> Phenylphosphate + RH (rxn31707, EC 2.7.9.-)
- Protein-Histidines + CPD-20918 <=> H+ + 2 RH + Methionine-synthase-cob-II-alamins (rxn41469)
- C86-trans-methoxy-mycolate-pks13 + D-mannopyranosyl-1-phosphoheptaprenol <=> H+ + RH + 6-O-trans-methoxy-mycolyl-beta-D-mannopyranosyl-1-phosphoheptaprenol (rxn41971)
- CoA + CPD-17282 <=> H+ + RH + eicosapentaenoyl CoA (rxn42041)
- CPD-20918 <=> RH + CPD-20904 (rxn42319)
- 3 H+ + Protein-Histidines + B12-Corrinoid-Adenosyltranferase <=> RH + B12-Methylmalonyl-CoA-Mutase (rxn42654)
- H2O + CPD-17282 <=> 2 H+ + Eicosapentaenoic acid + RH (rxn43108)
- 2 ATP + 5 H+ + 2 Protein-Histidines + Reduced-Flavoproteins + 2 CPD-20918 <=> 2 Triphosphate + 4 RH + Oxidized-Flavoproteins + 2 Holo-Base-off-His-on-Enzymes (rxn43665)
- NADP + 2 HCN + 2 CPD-20917 <=> NADPH + 2 H+ + 2 Dicopac + 2 RH (rxn44045, EC 1.16.1.6)
- H2O + CPD-17355 <=> 2 H+ + Docosahexaenoic acid + RH (rxn44669)
- C78-alpha-mycolate-pks13 + D-mannopyranosyl-1-phosphoheptaprenol <=> H+ + RH + 6-O-mycolyl-beta-D-mannopyranosyl-1-phosphoheptaprenol (rxn44923)
- 3 H+ + Protein-Histidines + B12-Corrinoid-Adenosyltranferase <=> RH + Holo-Base-off-His-on-Enzymes (rxn45042)
- C87-trans-keto-mycolate-pks13 + D-mannopyranosyl-1-phosphoheptaprenol <=> H+ + RH + 6-O-trans-keto-mycolyl-beta-D-mannopyranosyl-1-phosphoheptaprenol (rxn45122)
- 2 ATP + 6 H+ + 2 cob(I)yrinate a,c-diamide-[corrinoid adenosyltranferase] <=> 2 Triphosphate + 2 Adenosyl cobyrinate diamide + 2 RH (rxn45451)
- 2 ATP + 5 H+ + 2 Protein-Histidines + Reduced-Flavoproteins + 2 CPD-20918 <=> 2 Triphosphate + 4 RH + Oxidized-Flavoproteins + 2 B12-Methylmalonyl-CoA-Mutase (rxn45878)
- 2 ATP + 2 H+ + 2 [corrinoid adenosyltranferase]-cob(I)inamide <=> 2 Triphosphate + 2 Adenosyl cobinamide + 2 RH (rxn46140)
- C85-cis-methoxy-mycolate-pks13 + D-mannopyranosyl-1-phosphoheptaprenol <=> H+ + RH + 6-O-cis-methoxy-mycolyl-beta-D-mannopyranosyl-1-phosphoheptaprenol (rxn47147)
- C86-cis-keto-mycolate-pks13 + D-mannopyranosyl-1-phosphoheptaprenol <=> H+ + RH + 6-O-cis-keto-mycolyl-beta-D-mannopyranosyl-1-phosphoheptaprenol (rxn48382)
- B12-Corrinoid-Adenosyltranferase <=> Calomide + RH (rxn48497)
- Carboxylic acid + H+ + Sulfur-Acceptors <=> CO2 + RH (rxn49244)
- 2 NADPH + O2 + RCHO <=> H2O + 2 NADP + Formate + RH (rxn49410)
- H2O + CPD-17283 <=> 2 H+ + 8,11,14-Icosatrienoate + RH (rxn57118)
- H2O + Alpha-linolenoyl-groups <=> 2 H+ + Linolenate + RH (rxn57277)
- Acceptor + [NiFe]-hydrogenase Ni-C state <=> RH + [NiFe]-hydrogenase Ni-SIa state (rxn57596)
- H+ + Acceptor + [NiFe]-hydrogenase Ni-R state <=> RH + [NiFe]-hydrogenase Ni-C state (rxn57876)
- H2 + 2 Acceptor <=> 2 RH (rxn58475)
- H2O + Linoleoyl-groups <=> 2 H+ + Linoleate + RH (rxn58999)
- Heme [inside] + H+ [inside] + Acceptor [outside] + a CcmCDE complex [outside] <=> RH [outside] + a heme(III)-bound CcmCDE complex [outside] (rxn59275)
- Molybdate + Adenylated molybdopterin + Acceptor <=> AMP + RH + MoCo (trioxyo) (rxn59283)
- H2O + CPD-17284 <=> 2 H+ + Arachidonate + RH (rxn60066)
Consumed in:
- H2O2 + 2 H+ + 2 Cl- + 2 RH <=> 2 H2O + 2 RCl (rxn05762, EC 1.11.1.10)
- O2 + Reduced rubredoxin + RH <=> H2O + 1-Alcohol + Oxidized rubredoxin (rxn06148, EC 1.14.15.3)
- O2 + RH + Reduced flavoprotein <=> H2O + ROH + Oxidized flavoprotein (rxn06597, EC 1.14.14.1)
- H2O2 + 2 H+ + Cl- + RH <=> 2 H2O + RCl (rxn13963, EC 1.11.1.10)
- RH <=> Secondary alcohol (rxn16309)
- H2O2 + 2 H+ + HBr + RH <=> 2 H2O + RBr (rxn16347, EC 1.11.1.18)
- H2O2 + H+ + RH <=> H2O + ROH (rxn16349, EC 1.11.2.1)
- H2O2 + 2 H+ + HBr + RH <=> 2 H2O + Bromide (rxn40657, EC 1.11.1.18)
- H+ + RH + CPD1G-204 + 2-carboxyl-cerotoyl-CoA <=> CoA + CO2 + AMP + 3-oxo-C85-cis-methoxy-mycolate-pks13 (rxn40798)
- H+ + RH + Hypochlorous acid <=> H2O + Chlorides (rxn40982)
- H+ + RH + (4Z,7Z,10Z,13Z,16Z,19Z)-Docosahexaenoyl-CoA <=> CoA + CPD-17355 (rxn41987)
- H2O2 + H+ + RH <=> H2O + Alcohols (rxn42552, EC 1.11.2.1)
- H+ + RH + (11Z,14Z,17Z)-icosa-11,14,17-trienoyl-CoA <=> CoA + (11Z,14Z,17Z)-icosatrienoyl-lipid (rxn42693)
- H2O + 2 O2 + RH <=> H+ + 2 O2- + Alcohols (rxn43084)
- H+ + Linoleoyl-CoA + RH <=> CoA + Linoleoyl-groups (rxn43233)
- H+ + RH + 12-hydroxy-9-octadecenoyl-CoA <=> CoA + CPD-17396 (rxn44017)
- RH + CPD-20917 <=> CPD-20918 (rxn44082)
- H+ + RH + Stearidonoyl-CoA <=> CoA + CPD-17278 (rxn44239)
- H+ + RH + 2-carboxyl-cerotoyl-CoA + CPD1G-408 <=> CoA + CO2 + AMP + 3-oxo-C87-trans-keto-mycolate-pks13 (rxn44322)
- H+ + RH + CPD1G-252 + 2-carboxyl-cerotoyl-CoA <=> CoA + CO2 + AMP + 3-oxo-C86-trans-methoxy-mycolate-pks13 (rxn44654)
- H+ + RH + (11Z,17Z)-14R-hydroxy-icosa-11,17-dienoyl-CoA <=> CoA + CPD-17399 (rxn44829)
- GSH + RH + CPD-20938 <=> H+ + R-S-Glutathione (rxn44925, EC 2.5.1.cf)
- O2 + RH + Reduced flavin <=> H2O + Flavin + Alcohols (rxn45471)
- H+ + RH + Alkyl-Hydro-Peroxides <=> 2 Alcohols (rxn45474)
- Cob(II)yrinate diamide + RH <=> cob(II)yrinate a,c-diamide-[corrinoid adenosyltranferase] (rxn45538)
- H+ + RH + (8Z,11Z,14Z,17Z)-Icosatetraenoyl-CoA <=> CoA + CPD-17281 (rxn45584)
- H+ + RH + lesqueroloyl-CoA <=> CoA + CPD-17400 (rxn46138)
- H+ + RH + densipoloyl-CoA <=> CoA + CPD-17397 (rxn46267)
- Vitamin B12r + RH <=> CPD-20904 (rxn46414)
- H+ + RH + (7Z,10Z,13Z,16Z,19Z)-Docosapentaenoyl-CoA <=> CoA + CPD-17354 (rxn46458)
- H+ + RH + 2-carboxyl-cerotoyl-CoA + CPD1G-360 <=> CoA + CO2 + AMP + 3-oxo-C86-cis-keto-mycolate-pks13 (rxn46526)
- H+ + RH + CPD1G-124 + 2-carboxyl-cerotoyl-CoA <=> CoA + CO2 + AMP + 3-oxo-C78-alpha-mycolate-pks13 (rxn46645)
- H+ + gamma-Linolenoyl-CoA + RH <=> CoA + Gamma-linolenoyl-groups (rxn46725)
- H2O2 + 2 H+ + I- + RH <=> 2 H2O + Iodides (rxn46793)
- H2O2 + 2 H+ + Cl- + RH <=> 2 H2O + Chlorides (rxn46815, EC 1.11.1.10)
- H+ + RH + Icosenoyl-CoA <=> CoA + CPD-17404 (rxn47025)
- H+ + 8,11,14-Icosatrienoyl-CoA + RH <=> CoA + CPD-17283 (rxn47705)
- RH + Cbi(II) <=> [corrinoid adenosyltranferase]-cob(II)inamide (rxn47961)
- H+ + RH + cis-octadec-9-enoyl-coa <=> CoA + Oleoyl-groups (rxn48292)
- H+ + RH + (11Z,14Z)-Icosadienoyl-CoA <=> CoA + a [glycerolipid]-(11Z,14Z)-icosa-11,14-dienoate (rxn48367)
- O2 + RH + reduced [NADPH--hemoprotein reductase] <=> H2O + Alcohol + H+ + oxidized [NADPH--hemoprotein reductase] (rxn49120)
- UDPglucuronate + RH <=> UDP + Acceptor beta-D-glucuronoside (rxn49384)
- O2 + H+ + FMNH2 + RH <=> H2O + FMN + Alcohol (rxn52741)
- H2O + ATP + RH + Co2-MtbC-Proteins <=> ADP + Phosphate + 2 H+ + Acceptor + MtbC-Proteins (rxn57201)
- ATP + 2 RH + a [HypC/HypD dimer]-Fe-CO2 <=> ADP + Phosphate + H+ + 2 Acceptor + [HypC/HypD dimer]-Fe-CO (rxn57372)
- H2O + ATP + RH + a [Co(II) methanol-specific corrinoid protein] <=> ADP + Phosphate + 2 H+ + Acceptor + MTAC (rxn57443)
- RH + N(delta)-hydroxy-N(omega)-methyl-N(omega)-nitroso-L-citrulline <=> NO + Acceptor + N(delta)-hydroxy-N(omega)-methyl-L-citrulline (rxn57544)
- H2O + ATP + RH + Co2-MttC-Proteins <=> ADP + Phosphate + 2 H+ + Acceptor + MttC-Proteins (rxn59108)
- H2O + ATP + RH + a [Co(II) methanethiol-specific corrinoid protein] <=> ADP + Phosphate + 2 H+ + Acceptor + MtsB-Proteins (rxn59242)
- H2O + ATP + RH + Co2-MtmC-Proteins <=> ADP + Phosphate + 2 H+ + Acceptor + MtmC-Proteins (rxn60153)
- H2O + ATP + RH + a [Co(II) quaternary-amine-specific corrinoid protein] <=> ADP + Phosphate + 2 H+ + Acceptor + a [Co(I) quaternary-amine-specific corrinoid protein] (rxn60160)